Action of GLP-1 in skeletal muscle
GLP-1 and Its Role in Glycogen Production: A Narrative Review. Joseph Lotosky, et al. Biomedicines. 2025 Jul;13(7). PMC12292085, F3

Mechanism of action of GLP-1 in skeletal muscle. GLP-1/GLP-1RA binds to GLP-1R coupled to G-αs and exerts physiological effects through both AKT/PI3K and cAMP/PKA/AMPK-α signaling pathways. Increased AKT/PI3K signaling primarily increases glycogen synthesis by inhibiting GSK3 and increasing GLUT4 vesicle translocation to the cell membrane by phosphorylation of TBC1D4. The AKT/PI3K pathway is disrupted in T2DM and may partially explain decreased effects of GLP-1RA in T2DM. Increased cAMP/PKA/AMPK-α signaling increases GLUT4 gene expression through GEF phosphorylation and directly inhibits glycogen synthase-alpha. However, increased GLUT4 expression increases intracellular glucose uptake and glucose-6-phosphate production, a positive allosteric modulator of glycogen synthase-alpha, where current research suggests this effect leads to a net increase in glycogen synthase-alpha activity and subsequent glycogen synthesis through AMPK-α signaling. Created in biorender.com
